SKIC8
Organism: Homo sapiens
Identifier: Q9GZS3
Protein name: Superkiller complex protein 8

Regulation collected from pathway and interaction resources:
RIPK3 (Receptor-interacting serine/threonine-protein kinase 3) acts on SKIC8 [PhosphoPoint, SPIKE; PMID 14743216, 17145710]
ACVR1 (Activin receptor type-1) acts on SKIC8 [HPRD, PhosphoPoint; PMID 15761153]
TGFBR1 (TGF-beta receptor type-1) acts on SKIC8 [HPRD, PhosphoPoint; PMID 15761153]
AR (Androgen receptor) regulates transcription of SKIC8 [HTRIdb; PMID 20610535]
GLI1 (Transcription activator GLI1) represses transcription of SKIC8 [TFactS; PMID 19095649]
Binding partners, no direction known: CTR9 [HINT, IntAct; PMID 16024656, 20178742, 26496610, 30135578, 32541898, 33961781, 34526721, 35709268]; EZH2 [HPRD, SPIKE; PMID 16169070]

Intercellular roles and location: intracellular